MNXR97348: Linoleate desaturase (18:3(9Z,12Z,15Z)/18:3(5Z,9Z,12Z))

Reaction: 2 NADH + Diacylglyceryl-N,N,N-trimethylhomoserine (18:2(9Z,12Z)/18:3(5Z,9Z,12Z)) + O2 = Diacylglyceryl-N,N,N-trimethylhomoserine (18:3(9Z,12Z,15Z)/18:3(5Z,9Z,12Z)) + 2 NAD(+) + 2 H2O
Not balanced or not checked.
Compounds:
- NADH (MNXM10; chebi:57945), C21H27N7O14P2, charge -2, SMILES NC(=O)C1=CN([C@@H]2O[C@H](COP(=O)([O-])OP(=O)([O-])OC[C@H]3O[C@@H](N4C=NC5=C4N=CN=C5N)[C@H](O)[C@@H]3O)[C@@H](O)[C@H]2O)C=CC1
- Diacylglyceryl-N,N,N-trimethylhomoserine (18:2(9Z,12Z)/18:3(5Z,9Z,12Z)) (MNXM146270; biggM:dgts1829Z12Z1835Z9Z12Z)
- O2 (MNXM735438; chebi:15379), O2, charge 0, SMILES O=O
- Diacylglyceryl-N,N,N-trimethylhomoserine (18:3(9Z,12Z,15Z)/18:3(5Z,9Z,12Z)) (MNXM146554; biggM:dgts1839Z12Z15Z1835Z9Z12Z)
- NAD(+) (MNXM8; chebi:57540), C21H26N7O14P2, charge -1, SMILES NC(=O)C1=CC=C[N+]([C@@H]2O[C@H](COP(=O)([O-])OP(=O)([O-])OC[C@H]3O[C@@H](N4C=NC5=C4N=CN=C5N)[C@H](O)[C@@H]3O)[C@@H](O)[C@H]2O)=C1
- H2O (WATER; mnx:WATER), H2O, charge 0, SMILES [H]O[H]

The same reaction in each source database:
- BiGG DGTSDS1839Z12Z15Z1835Z9Z12Z (Linoleate desaturase (18:3(9Z,12Z,15Z)/18:3(5Z,9Z,12Z))): 2 H2O H2O + 2 Nicotinamide adenine dinucleotide + Diacylglyceryl-N,N,N-trimethylhomoserine (18:3(9Z,12Z,15Z)/18:3(5Z,9Z,12Z)) = 2 Nicotinamide adenine dinucleotide - reduced + O2 O2 + Diacylglyceryl-N,N,N-trimethylhomoserine (18:2(9Z,12Z)/18:3(5Z,9Z,12Z))
- ModelSEED rxn34951 (linoleate desaturase (18:3(9Z,12Z,15Z)/18:3(5Z,9Z,12Z)); R_DGTSDS1839Z12Z15Z1835Z9Z12Z): 2 NADH + O2 + 2 H+ + diacylglyceryl-N,N,N-trimethylhomoserine (18:2(9Z,12Z)/18:3(5Z,9Z,12Z)) = 2 H2O + 2 NAD + diacylglyceryl-N,N,N-trimethylhomoserine (18:3(9Z,12Z,15Z)/18:3(5Z,9Z,12Z))
